MNXR181921: aldehyde dehydrogenase [NAD(P)+]

Reaction: neoabietadienal (MNXM165010) + NADP(+) (MNXM5) + H2O (WATER) = (11E,13E)-icosa-11,13-dienoate (MNXM40793) + NADPH (MNXM738702)
Not balanced or not checked.
EC numbers: 1.2.1.5 (aldehyde dehydrogenase [NAD(P)(+)])

The same reaction in each source database:
- ModelSEED rxn36611 (aldehyde dehydrogenase [NAD(P)+]; ALDEHYDE-DEHYDROGENASE-NADORNOP+-RXN.c.metaexp.CPD-8711_CPD-9842_NADP_NADPH; ALDH; aldehyde:NAD(P)+ oxidoreductase): H2O + NADP + 4 H+ + neoabietadienal = NADPH + 11E, 13E-eicosadienoate
